Organism: Saccharomyces cerevisiae S288C
EC: 2.4.1.109
Location: Endoplasmic reticulum membrane; Multi-pass membrane protein
General function: Involved in mannosyltransferase activity
Specific function: Transfers mannose from Dol-P-mannose to Ser or Thr residues on proteins

Reactions:
dolichyl D-mannosyl phosphate => dolichyl phosphate + hydron + mannan

Pathways:
O-Mannosyl glycan biosynthesis (ec00514)

Metabolites:
dolichyl D-mannosyl phosphate

Gene Ontology:
Component: cell part; membrane
Function: catalytic activity; transferase activity; transferase activity, transferring glycosyl groups; transferase activity, transferring hexosyl groups; mannosyltransferase activity
Process: protein amino acid glycosylation; protein amino acid O-linked glycosylation; metabolic process; macromolecule metabolic process; macromolecule modification; protein modification process

References:
PMID 8904340, PMID 9169869, PMID 16847258, PMID 18407956

Protein: Dolichyl-phosphate-mannose--protein mannosyltransferase 6 (PMT6, YGR199W, UniProt P42934)